Aromatic Acid Breakdown in Escherichia coli BW2952
Subsystem of iBWG_1329, a genome-scale metabolic model of Escherichia coli BW2952. It holds 12 reactions and 12 genes.

- 3 Nitrotyramine + H2O + O2 -> 4 Hydroxy 3 Nitro Phenylacetaldehyde + Hydrogen peroxide + Ammonium in the periplasm. 3 Nitrotyramine oxygen oxidoreductase deaminating  flavin containing   periplasm, encoded by tynA [BWG_RS06735].
- 4 Hydroxy 3 Nitro Phenylacetaldehyde + H2O + NAD+ -> 4 Hydroxy 3 Nitro Phenylacetic acid + 2 H+ + NADH in the cytosol. Aldehyde dehydrogenase  4 hydroxy 3 nitrophenylacetaldehyde  NAD, encoded by BWG_RS06730.
- 4-Hydroxyphenylacetaldehyde + H2O + NAD+ -> 4-Hydroxyphenylacetate + 2 H+ + NADH in the cytosol. Aldehyde dehydrogenase  4 hydroxyphenylacetaldehyde  NAD (EC 1.2.1.53), encoded by BWG_RS06730.
- H2O + 4 Hydroxyphenylacetyl CoA -> 4-Hydroxyphenylacetate + CoA in the cytosol. Phenylacetyl CoA thioesterase (EC 3.1.2.20), encoded by BWG_RS06785.
- Hydrogen + O2 + Phenylacetyl-CoA -> 2 3 Dihydroxy 2 3 dihydrophenylacetyl CoA in the cytosol. Phenylacetyl CoA oxygenase/reductase, encoded by (BWG_RS06745 and BWG_RS06750 and BWG_RS06755 and BWG_RS06760 and BWG_RS06765) or (BWG_RS06745 and BWG_RS06750 and BWG_RS06755 and BWG_RS06760).
- 2 Hydroxyphenylacetyl CoA + H2O -> 2-Hydroxyphenylacetate + CoA in the cytosol. Phenylacetyl CoA thioesterase, encoded by BWG_RS06785.
- 3 5 Dihydroxyphenylacetyl CoA + H2O -> 3 5 Dihydroxyphenylacetic acid + CoA in the cytosol. Phenylacetyl CoA thioesterase, encoded by BWG_RS06785.
- H2O + Phenylacetyl-CoA -> CoA + Phenylacetic acid in the cytosol. Phenylacetyl CoA thioesterase (EC 3.1.2.23, 3.1.2.-, 3.1.2.20), encoded by BWG_RS06785.
- 3 Hydroxyphenylacetyl CoA + H2O -> 3 Hydroxyphenylacetic acid + CoA in the cytosol. Phenylacetyl CoA thioesterase (EC 3.1.2.23, 3.1.2.20), encoded by BWG_RS06785.
- 3 4 Dihydroxyphenylacetyl CoA + H2O -> 3,4-Dihydroxyphenylacetaldehyde + CoA in the cytosol. Phenylacetyl CoA thioesterase, encoded by BWG_RS06785.
- 3,4-Dihydroxyphenylacetaldehyde + H2O + NAD+ -> 3-4-Dihydroxyphenylacetate + 2 H+ + NADH in the cytosol. Aldehyde dehydrogenase  3 4 dihydroxyphenylacetaldehyde  NAD (EC 1.2.1.5, 1.2.1.29, 1.2.1.3), encoded by BWG_RS06730.
- Phenylacetic acid [extracellular space] <-> Phenylacetic acid [periplasm]. Phenylacetic acid transport via outer membrane porin, encoded by BWG_RS01230 or BWG_RS04355 or BWG_RS06685 or BWG_RS10995.

Genes: tynA, BWG_RS06730, BWG_RS06785, BWG_RS06745, BWG_RS06750, BWG_RS06755, BWG_RS06760, BWG_RS06765, BWG_RS01230, BWG_RS04355, BWG_RS06685, BWG_RS10995